Reaction: H+ + NADPH + Aflatoxin B1 dihydrodiol <-> NADP+ + Aflatoxin B1 dialcohol (SABIO-RK)
MetaNetX Reaction: MNXR131087

Homo sapiens: alcohol dehydrogenase (NADP+) (EC 1.1.1.2), AKR7A3 (O95154). Source: cDNA cloning, expression and activity of a second human aflatoxin B1-metabolizing member of the aldo-keto reductase superfamily, AKR7A3 (PMID 10383892).
  - Aflatoxin B1 dihydrodiol + NADPH + H+ => NADP+ + Aflatoxin B1 dialcohol; tissue liver; rate law Michaelis-Menten; recombinant; pH 6.6, 25 °C; concentration(unknown compound) 0.008 to 0.01 mg/ml, concentration(Aflatoxin B1 dihydrodiol) 1.5e-06 to 5e-05 M, concentration(NADPH) 0.0002 M, kcat/Km(Aflatoxin B1 dihydrodiol) 4e+04 M^-1 s^-1, Vmax 5.667e-06 ± 0 mol s^-1 g^-1, Km(Aflatoxin B1 dihydrodiol) 9e-06 ± 2.1e-06 M
  - Aflatoxin B1 dihydrodiol + H+ + NADPH => Aflatoxin B1 dialcohol + NADP+; tissue liver; rate law Michaelis-Menten; recombinant; pH 7.4, 25 °C; Vmax 1e-05 ± 0 mol s^-1 g^-1, concentration(unknown compound) 0.008 to 0.01 mg/ml, Km(Aflatoxin B1 dihydrodiol) 8.6e-06 ± 1.6e-06 M, concentration(NADPH) 0.0002 M, concentration(Aflatoxin B1 dihydrodiol) 1.5e-06 to 5e-05 M
Mus musculus: Succinic semialdehyde reductase (EC 1.1.1.n11), Akr7a2 (Q8CG76). Source: Characterisation of a novel mouse liver aldo-keto reductase AKR7A5 (PMID 12123834).
  - NADPH + H+ + Aflatoxin B1 dihydrodiol => NADP+ + Aflatoxin B1 dialcohol; tissue liver; rate law Michaelis-Menten; recombinant; pH 8.5, 25 °C; Km(Aflatoxin B1 dihydrodiol) 9e-05 ± 3e-05 M, concentration(unknown compound) 0.01 mg/ml, kcat 0.5667 ± 0.1167 s^-1, concentration(Aflatoxin B1 dihydrodiol) 4.5e-05 to 0.00054 M, concentration(NADPH) 0.0002 M, kcat/Km(Aflatoxin B1 dihydrodiol) 6283 M^-1 s^-1
Rattus norvegicus: alcohol dehydrogenase (NADP+) (EC 1.1.1.2), Akr7a3 (P38918). Source: cDNA cloning, expression and activity of a second human aflatoxin B1-metabolizing member of the aldo-keto reductase superfamily, AKR7A3 (PMID 10383892).
  - NADPH + H+ + Aflatoxin B1 dihydrodiol => Aflatoxin B1 dialcohol + NADP+; tissue liver; rate law Michaelis-Menten; recombinant; pH 6.6, 25 °C; kcat/Km(Aflatoxin B1 dihydrodiol) 1e+04 M^-1 s^-1, concentration(unknown compound) 0.008 to 0.01 mg/ml, concentration(NADPH) 0.0002 M, Km(Aflatoxin B1 dihydrodiol) 2.13e-05 ± 6e-06 M, concentration(Aflatoxin B1 dihydrodiol) 1.5e-06 to 5e-05 M, Vmax 5.667e-06 ± 0 mol s^-1 g^-1